Reaction: beta-amyrin (MNXM1077) + a reduced flavin (MNXM728238) + O2 (MNXM735438) = 12,13beta-epoxy-beta-amyrin (MNXM147685) + an oxidized flavin (MNXM729100) + H2O (WATER)
Not balanced or not checked.

The same reaction in each source database:
- MetaCyc: beta-amyrin + a reduced [NADPH-hemoprotein reductase] + dioxygen => 12,13beta-epoxy-beta-amyrin + an oxidized [NADPH-hemoprotein reductase] + H2O

Names: beta-amyrin epoxidase
EC numbers: 1.14.14
Source identifiers: MetaCyc RXN-15383
MetaNetX MNXR119335
